One subsystem of Published model iAN840m, a genome-scale metabolic model of an organism that the file does not name: 1 reaction and 1 gene.
The model file names no subsystems; reactions are grouped by the subsystem or pathway that their identifiers have in BiGG, VMH, KEGG or MetaCyc, so a group may be only a fragment of its pathway.

1. glutamate 1 semialdehyde aminotransferase
   L Glutamate 1 semialdehyde -> 5 Amino 4 oxopentanoate  (cytosol)
   Genes: hemL

Subsystem: Heme synthesis